Olfr1222 (MGI:MGI:3031056)
Organism: Mus musculus
Type: Gene Ontology causal activity model

Annotated activities:
- Or4c117 acts causally upstream of or within sensory perception of smell [PMID 14611657]
- Or4c117 acts causally upstream of or within G protein-coupled receptor signaling pathway [PMID 14611657]
- Or4c117 has olfactory receptor activity [PMID 14611657]
Other statements:
- Or4c117 (located in membrane) [PMID 14611657]